Pathway figure: Interactions between ERA36 and EGFR in mitogenic signaling
Paper: The therapeutic target of estrogen receptor-alpha36 in estrogen-dependent tumors. Yu Gu, et al. J Transl Med. 2014;12:16-16. PMC3899443, F4

Caption: Interactions between ER-α36 and EGFR in mitogenic signaling. After treatment with estrogen, ER-α36 is dissociated from epidermal growth factor receptor (EGFR) and is associated with Src and Shc. Furthermore, E2 induces auto-phosphorylation of Src and Src-dependent phosphorylation of EGFR. EGFR activates signal transducer and activator of transcription 5(STAT5), which leads to transcription of target genes such as Cyclin D1. On the other hand, ER-α36 and EGFR complex mediated non-genomic signaling like MAPK/ERK pathway is also involved in the signaling pathway contributing to cell proliferation.
